# fatR to yrhJ operon

Organism: Bacillus subtilis 168
Source: SubtiWiki

Genes in order:
1. fatR (BSU_27170): transcriptional repressor of the fatR-yrhJ operon (TetR family)
2. yrhJ (BSU_27160): NADPH-cytochrome P450 reductase

Repressed by: fatR
Sigma factor: sigM, sigW, sigX
